Organism: Homo sapiens
Source: DisGeNet, disease

Members (13):
- ADA, ADCYAP1, ADIPOQ, ADRB1, AGT, BDKRB2, CAT, IL1B, KNG1, LIPC, NOS2, PTGS2, TAC1

Category: Venous Engorgement